MNXR186921: reaction in the MetaNetX namespace

Reaction: 4,7-dihydroxy-2-methyl-5-oxocyclohepta-1,3,6-triene-1-carbaldehyde + Reduced flavin + O2 = 1,6,8-trihydroxy-1H,3H-cyclohepta[c]furan-5-one + Flavin + H2O
Not balanced or not checked.

The same reaction in each source database:
- ModelSEED rxn46525: O2 + Reduced flavin + 4,7-dihydroxy-2-methyl-5-oxocyclohepta-1,3,6-triene-1-carbaldehyde = H2O + H+ + Flavin + 1,6,8-trihydroxy-1H,3H-cyclohepta[c]furan-5-one
